(S)-allantoin degradation in Shigella dysenteriae serotype 1 (strain Sd197)

Class: Nitrogen metabolism

Member: Ureidoglycolate lyase, gene allA (SDY_0397), UniProt Q32J98, EC 4.3.2.3
  (S)-ureidoglycolate = urea + glyoxylate [RHEA:11304]
  Cofactors: Ni(2+)
  Function: Catalyzes the catabolism of the allantoin degradation intermediate (S)-ureidoglycolate, generating urea and glyoxylate. Involved in the anaerobic utilization of allantoin as sole nitrogen source. Reinforces the induction of genes involved in the degradation of allantoin and glyoxylate by producing glyoxylate.
  Evidence for the pathway: by sequence model
